TGFB participates in the regulation of airway inflammation and remodeling process
Expression and Clinical Significance of Mucin Gene in Chronic Rhinosinusitis. Jiaxin Tong, et al. Curr Allergy Asthma Rep. 2020;20(11):63. PMC7434719, F4

TGF-β participates in the regulation of airway inflammation and remodeling process. Three TGF-β isoforms have been found in the human body, respectively: TGF-β1, TGF-β2, TGF-β3.TGF-β1, TGF-β2, and TGF-β3 are localized on chromosomes 19q13, 1q41 and 14q24, respectively. A promoter for TGF-β2 and TGF-β3 isoforms possesses in its structure a classical TATAA box domain and a CRE-ATF terminal region. TGF-β1 stimulates fibroblast activation and promotes the differentiation of fibroblasts into myofibroblasts and accelerates collagen synthesis in tissue remodeling. Differentiated myofibroblasts increased the expression of ECM components such as fibronectin, promoting massive amounts of ECM deposition, which leads to tissue remodeling. In addition, TGF-β1 binds to receptor TGFβ-IIR and activates Smad signal transduction pathway. TGF-β1 is an important factor in the transactivate MUC5AC promoter activity through Smad4 and Sp1.TGF-β1-Smad3/4 signaling acts as a negative regulator via MAPK14. Inhibitor in MUC5AC transcription. (MAPK14:Mitogen-activated protein kinase 14; Sp1:specificity protein 1)

Possible Mus musculus genes, matched automatically to the figure's text: Muc5ac, Smad4, Sp1, Smad3, Smad2, Smad7
